Pathway figure: Dengue Virus Infection Mediates HMGB1 Release from Monocytes Involving PCAF Acetylase Complex and Induces Vascular Leakage in Endothelial Cells
Paper: Dengue Virus Infection Mediates HMGB1 Release from Monocytes Involving PCAF Acetylase Complex and Induces Vascular Leakage in Endothelial Cells. Siew Pei Ong, et al. PLoS One. 2012;7(7):e41932. PMC3408393, F6
Text mining of the figure suggests these Homo sapiens genes: KAT2B, ADCY1, HMGB1, ADCY6, AGER, ADCY2, ADCY10, ADCY9, ADCY5, ADCY4, ADCY7, ADCY8, ADCY3

Caption: DV enters the monocytes and uncoat. The capsid protein enters the nucleus and triggers the acetylation of HMGB1 by PCAF complex. HMGB1 then translocates from the nucleus to cytoplasm, a process that can be inhibited by EP. HMGB1 gets released from the monocytes and binds to RAGE receptors on endothelial cells, triggering a signalling pathway which leads to the lost of vascular integrity. The increased in vascular leakage can be repressed by HMGB1-neutraling antibody or anti-RAGE antibody.
